Automatic matches of the figure's words to Homo sapiens gene names (unchecked): EGF, MUC1, HGF, SRC, CTNNB1, GSK3B, APC, PTEN, TF

Caption: Interaction of HER-activated pathways with canonical Wnt signaling. With the exception of human epidermal growth factor 2, the family of epidermal growth factor receptor-related receptors is activated by epidermal growth factor (EGF) or EGF-related proteins as well as by cMet/HGF. The activated tyrosine kinase activity results in activation of the phosphatidyl-3-kinase (PI3K)/mammalian target of rapamycin (mTOR) pathway that is downregulated by PTEN activity. Inactivating PTEN mutations are frequently found in mammary carcinomas. The HER pathway may also phosphorylate and activate Src, resulting in stabilization of cytoplasmic β-catenin. Activation of the Wnt pathway also results in stabilization of cytoplasmic β-catenin that stimulates gene transcription by forming a complex with T-cell transcription factors such as lymphoid enhancer-binding factor 1. Both pathways are associated with development of therapy resistance. In our cell lines with high basal Wnt activity, inhibition of the PI3K/mTOR resulted in further increased Wnt activity, whereas SRC inhibition strongly inhibited Wnt activity.
Paper: Molecular Signaling of Progesterone, Growth Hormone, Wnt, and HER in Mammary Glands of Dogs, Rodents, and Humans: New Treatment Target Identification. Elpetra P. M. Timmermans-Sprang, et al. Front Vet Sci. 2017;4:53. PMC5389977, F4
Pathway figure: Interaction of HER-activated pathways with canonical Wnt signaling
